1-(beta-D-ribofuranosyl)-1,4-dihydronicotinamide (Homo sapiens): relations recorded in HumanCyc
Pathway Commons derived these pairs by rule from the database's reactions. Any PMIDs belong to those reactions, and may not test the pair.

1-(beta-D-ribofuranosyl)-1,4-dihydronicotinamide is used to produce N-ribosylnicotinamide [PMID 1351198, 8985016, 9367528, 10945627, 15350128, 15492766 and 3 more]; hydroquinone [PMID 1351198, 8985016, 9367528, 10945627, 15350128, 15492766 and 3 more].
1-(beta-D-ribofuranosyl)-1,4-dihydronicotinamide reacts with quinone [PMID 1351198, 8985016, 9367528, 10945627, 15350128, 15492766 and 3 more].